Reactions and enzymes of one metabolic pathway
- undecaprenyldiphospho-muramoylpentapeptide beta-N-acetylglucosaminyltransferase (EC 2.4.1.227) [Escherichia coli K-12 murG; Bacillus subtilis subsp. subtilis str. 168 murG]: UDP-N-acetyl-alpha-D-glucosamine + Mur2Ac(oyl-L-Ala-gamma-D-Glu-L-Lys-D-Ala-D-Ala)-diphosphoundecaprenol = UDP + beta-D-GlcNAc-(1->4)-Mur2Ac(oyl-L-Ala-gamma-D-Glu-L-Lys-D-Ala-D-Ala)-diphosphoundecaprenol
   note: natural substrates
   ids: KEGG R05662,R06173; MetaCyc RXN-22615,RXN-8976; BRENDA BR44201,BS378301
- phospho-N-acetylmuramoyl-pentapeptide-transferase (EC 2.7.8.13) [Escherichia coli K-12 mraY; Bacillus subtilis subsp. subtilis str. 168 mraY]: UDP-Mur2Ac(oyl-L-Ala-gamma-D-Glu-L-Lys-D-Ala-D-Ala) + undecaprenyl phosphate = UMP + Mur2Ac(oyl-L-Ala-gamma-D-Glu-L-Lys-D-Ala-D-Ala)-diphosphoundecaprenol
   note: natural substrates
   ids: KEGG R05629; MetaCyc RXN-8975; SABIO-RK 5227; BRENDA BR48088,BS402198
-  (EC 6.3.5); lipid II isoglutaminyl synthase (glutamine-hydrolysing) (EC 6.3.5.13): Undecaprenyl-diphospho-N-acetylmuramoyl-(N-acetylglucosamine)-L-alanyl-gamma-D-glutamyl-L-lysyl-D-alanyl-D-alanine + L-Glutamine + ATP + H2O <=> Undecaprenyl-diphospho-N-acetylmuramoyl-(N-acetylglucosamine)-L-alanyl-D-isoglutaminyl-L-lysyl-D-alanyl-D-alanine + L-Glutamate + ADP + Orthophosphate
   note: NH3 can act instead of L-glutamine (see R05030); natural substrates
   ids: KEGG R08855; MetaCyc RXN-20088
- serine-type D-Ala-D-Ala carboxypeptidase (EC 3.4.16.4) [Escherichia coli K-12 dacA, dacB, dacC, dacD, ftsI, mrdA, mrcA, mrcB, yfeW; Bacillus subtilis subsp. subtilis str. 168 dacA, dacB, dacC, dacF, pbpA, pbpB, ponA, pbpC, pbpD, pbpF, pbpG, pbpH]: nascent peptidoglycan (S. aureus) + peptidoglycan internal segment (S. aureus) = peptidoglycan with D,D cross-link (S. aureus) + D-alanine
   note: natural substrates
   ids: MetaCyc RXN-11065
- peptidoglycan glycosyltransferase (EC 2.4.1.129): Und-PP-[beta-D-GlcNAc-(1rarr4)]-MurNAc-L-Ala-gamma-D-iGln-(6-N-Gly5)-L-Lys-D-Ala-D-Ala = H+ + di-trans,octa-cis-undecaprenyl diphosphate + nascent peptidoglycan dimer (S. aureus)
   note: natural substrates
   ids: MetaCyc RXN-11291
- peptidoglycan glycosyltransferase (EC 2.4.1.129): Und-PP-[beta-D-GlcNAc-(1rarr4)]-MurNAc-L-Ala-gamma-D-iGln-(6-N-Gly5)-L-Lys-D-Ala-D-Ala + nascent peptidoglycan (S. aureus) = nascent peptidoglycan (S. aureus) + di-trans,octa-cis-undecaprenyl diphosphate + H+
   note: natural substrates
   ids: MetaCyc RXN-22558
Gene names in square brackets are Swiss-Prot proteins with that EC number.

Pathway: peptidoglycan biosynthesis II (staphylococci) (MetaCyc pathway; reactions matched in BKMS-react)